MNXR154178: reaction in the MetaNetX namespace

Reaction: beta-D-fructose 6-phosphate (MNXM1107898) + ADP (MNXM40333) = ATP (MNXM3) + Beta-D-fructose (MNXM729618)
Not balanced or not checked.
Compounds:
- beta-D-fructose 6-phosphate (MNXM1107898; chebi:57634), C6H11O9P, charge -2, SMILES O=P([O-])([O-])OC[C@H]1O[C@](O)(CO)[C@@H](O)[C@@H]1O
- ADP (MNXM40333; chebi:456216), C10H12N5O10P2, charge -3, SMILES NC1=NC=NC2=C1N=CN2[C@@H]1O[C@H](COP(=O)([O-])OP(=O)([O-])[O-])[C@@H](O)[C@H]1O
- ATP (MNXM3; chebi:30616), C10H12N5O13P3, charge -4, SMILES NC1=NC=NC2=C1N=CN2[C@@H]1O[C@H](COP(=O)([O-])OP(=O)([O-])OP(=O)([O-])[O-])[C@@H](O)[C@H]1O
- Beta-D-fructose (MNXM729618; biggM:fru_B)

The same reaction in each source database:
- BiGG ABFPT2: ADP C10H12N5O10P2 + D-Fructose 6-phosphate + H+ = ATP C10H12N5O13P3 + Beta-D-fructose
